Regulon: RpsG regulon
Organism: Escherichia coli K-12 MG1655
Source: RegulonDB 14.5
Regulator type: regulator
Targets: 4 genes (0 activated, 4 repressed, 0 both)
Sequences: binding site in capitals, flanks in lower case

Regulated transcription units and genes:
- rpsLG-fusA-tufA: rpsL, 30S ribosomal subunit protein S12; rpsG, 30S ribosomal subunit protein S7; fusA, elongation factor G; tufA, translation elongation factor Tu 1
    repressor, site aaggcttaatGGTTCTCCGTTAAGTAAGGCCAAACGTTTTAACTTAAATGTCAAACTAAACTCGTAGAGTTTTGGACAATCCTGAATTAACAACGGAGTATTTCCatgccacgtc at 423.0 from the first gene; weak evidence (inferred from physical interaction; inferred from direct assay). PMID 17027976, 7016341
